A biochemical reaction

## Equation
L-Serine + 5,6,7,8-Tetrahydromethanopterin <=> 5,10-Methylenetetrahydromethanopterin + Glycine + H2O

## Compounds
  H2O (C00001, H2O)
  Glycine (C00037, C2H5NO2)
  L-Serine (C00065, C3H7NO3)
  5,6,7,8-Tetrahydromethanopterin (C01217, C30H45N6O16P)
  5,10-Methylenetetrahydromethanopterin (C04377, C31H45N6O16P)

## Substrate-product pairs
  Glycine / L-Serine (RC00112)
  5,6,7,8-Tetrahydromethanopterin / 5,10-Methylenetetrahydromethanopterin (RC01583)
  L-Serine / 5,10-Methylenetetrahydromethanopterin (RC02958)

## Pathways
  Methane metabolism (map00680)
  Metabolic pathways (map01100)
  Microbial metabolism in diverse environments (map01120)

The reaction described above: 5,10-methylenetetrahydromethanopterin:glycine hydroxymethyltransferase
KEGG reaction R09099

## Enzymes
  glycine hydroxymethyltransferase (EC 2.1.2.1)

## Orthologs
  glycine hydroxymethyltransferase (glyA, SHMT, K00600): human SHMT1, SHMT2; budding yeast SHM1, SHM2; Arabidopsis SHM6, SHM7, EDA36, SHM4, SHM3, SHM1, SHM2; E. coli glyA
